Reaction: N-Acylsphingosine (MNXM1105908) + D-glucose (MNXM1364061) = Glucosylceramide (MNXM1371167) + H2O (WATER)
Not balanced or not checked.
Compounds:
- N-Acylsphingosine (MNXM1105908; keggC:C00195), C19H36NO3*, charge 0, SMILES [*]C(=O)N[C@@H](CO)[C@H](O)/C=C/CCCCCCCCCCCCC
- D-glucose (MNXM1364061; chebi:4167), C6H12O6, charge 0, SMILES OC[C@H]1OC(O)[C@H](O)[C@@H](O)[C@@H]1O
- Glucosylceramide (MNXM1371167; keggC:C01190), C25H46NO8*, charge 0, SMILES [*]C(=O)N[C@@H](CO[C@@H]1O[C@H](CO)[C@@H](O)[C@H](O)[C@H]1O)[C@H](O)/C=C/CCCCCCCCCCCCC
- H2O (WATER; mnx:WATER), H2O, charge 0, SMILES [H]O[H]

The same reaction in each source database:
- KEGG: Glucosylceramide + H2O <=> D-Glucose + N-Acylsphingosine

Names: D-glucosyl-N-acylsphingosine glucohydrolase; glucosylceramidase
EC numbers: 3.2.1.45 (glucosylceramidase)
Source identifiers: KEGG R01498
MetaNetX MNXR191947
